One subsystem of Sco-GEM, a genome-scale metabolic model of Streptomyces coelicolor A3(2): 7 reactions and 9 genes.
The model file names no subsystems; reactions are grouped by the subsystem or pathway that their identifiers have in BiGG, VMH, KEGG or MetaCyc, so a group may be only a fragment of its pathway.

- beta-D-Fructose 1,6-bisphosphate + H2O => beta-D-Fructose 6-phosphate + Phosphate in the cytoplasm. beta-D-Fructose 1,6-bisphosphate 1-phosphohydrolase (EC 3.1.3.11), encoded by glpX [SCO5047].
- H2O + D-Mannitol 1-phosphate <=> D-Mannitol + Phosphate in the cytoplasm. mannose-1-phosphate phosphatase;mannitol-1-phosphatase (EC 3.1.3.22), encoded by G_SCO2346 [SCO2346].
- GTP + H+ + D-Mannose 1-phosphate <=> GDP-D-mannose + Diphosphate in the cytoplasm. mannose-1-phosphate guanylyltransferase (EC 2.7.7.13), encoded by SC1A8A.08c [SCO1388] or SCE34.20c [SCO3039].
- Nicotinamide adenine dinucleotide + D-Sorbitol <=> D-Fructose + H+ + Nicotinamide adenine dinucleotide - reduced in the cytoplasm. D-sorbitol dehydrogenase;L-sorbitol dehydrogenase (EC 1.1.1.14), encoded by G_SCO1901 [SCO1901] or G_SCO2402 [SCO2402] or G_SCO3477 [SCO3477].
- ATP + D-Fructose => ADP + D-Fructose 1-phosphate + H+ in the cytoplasm. D-fructose 1-phosphotransferase (EC 2.7.1.3), no gene assigned.
- D-Fructose 1-phosphate <=> Dihydroxyacetone phosphate + D-Glyceraldehyde in the cytoplasm. D-Fructose 1-phosphate D-glyceraldehyde-3-phosphate-lyase (EC 4.1.2.13), encoded by SCO3649 or agaY [SCO5852].
- H+ [extracellular] + L-Rhamnose [extracellular] => H+ [cytoplasm] + L-Rhamnose [cytoplasm]. L-rhamnose transport via proton symport, no gene assigned.

Genes: glpX, SCO3649, agaY, G_SCO2346, SC1A8A.08c, SCE34.20c, G_SCO1901, G_SCO2402, G_SCO3477

Subsystem: Fructose and mannose metabolism